Organism: Homo sapiens
Source: HGNC, mainclass

Members (13):
- PPEF1, PPEF2, PPP1CA, PPP1CB, PPP1CC, PPP2CA, PPP2CB, PPP3CA, PPP3CB, PPP3CC, PPP4C, PPP5C, PPP6C

Category: Protein phosphatase catalytic subunits